TGFB1: Gentlemanly orchestrator in idiopathic pulmonary fibrosis (Review)
TGF-β1: Gentlemanly orchestrator in idiopathic pulmonary fibrosis (Review). Zhimin Ye, et al. Int J Mol Med. 2021 Jul;48(1):132. PMC8136122, F7

Other signaling pathways. TGF-β1 promotes Fas by activating caspase-3, and it can also promote the Wnt/β signaling pathway by promoting TRB3. In addition to positive promotion of idiopathic pulmonary fibrosis, it also has a negative inhibitory effect, such as TGF-β1 through the inhibition of PDGF-Rα protein transcription and inhibition of Cav-1 production to play a negative role in idiopathic pulmonary fibrosis.

Possible Homo sapiens genes, matched automatically to the figure's text: FAS, CAV1, DNMT3A
Possible Mus musculus genes, matched automatically to the figure's text: Fas, Pdgfra, Dnmt3a
